Adam21 (MGI:MGI:1861229)
GO-CAM causal activity model. Organism: Mus musculus.

Other statements:
- Adam21 (located in axon (part of brain subventricular zone)) [direct assay: PMID 16052496]
- Adam21 (located in neuron projection (part of olfactory epithelium)) [direct assay: PMID 16052496]
- Adam21 (located in neuronal cell body (part of olfactory epithelium)) [direct assay: PMID 16052496]